# Ras GTPase-activating protein-binding protein 1
KEGG ortholog K17265
Symbol: G3BP1
EC: 5.6.2.5, 5.6.2.3

## Pathways
  Cytosolic DNA-sensing pathway (map04623)

## Functional classification
  KEGG Orthology (KO) > Brite Hierarchies > Protein families: genetic information processing > Messenger RNA biogenesis
  KEGG Orthology (KO) > Brite Hierarchies > Protein families: signaling and cellular processes > Exosome
  Enzymes > 5. Isomerases > 5.6  Isomerases altering macromolecular conformation > 5.6.2  Enzymes altering nucleic acid conformation > 5.6.2.3  DNA 5'-3' helicase
  Enzymes > 5. Isomerases > 5.6  Isomerases altering macromolecular conformation > 5.6.2  Enzymes altering nucleic acid conformation > 5.6.2.5  RNA 5'-3' helicase
  Messenger RNA biogenesis > Eukaryotic type > mRNA surveillance and transport factors > mRNA cycle factors > Stress granule specific factors
  Exosome > Exosomal proteins > Exosomal proteins of haemopoietic cells  (B-cell, T-cell, DC-cell, reticulocyte, and mast cell)

## Genes in model organisms
  Homo sapiens (human): G3BP1
  Mus musculus (house mouse): G3bp1
  Rattus norvegicus (rat): G3bp1
  Danio rerio (zebrafish): g3bp1

## Cross-references
  GO: 0003724 0033677 0003678

## References
  Tourriere H et al. RasGAP-associated endoribonuclease G3Bp: selective RNA degradation and phosphorylation-dependent localization. Mol Cell Biol 21:7747-60 (2001) doi:10.1128/MCB.21.22.7747-7760.2001
